MNXR203673: reaction in the MetaNetX namespace

Reaction: CMP (MNXM1103302) + an N(4)-{alpha-Neu5Ac-(2->6)-beta-D-Gal-(1->4)-beta-D-GlcNAc-(1->2)-alpha-D-Man-(1->3)-[alpha-Neu5Ac-(2->6)-beta-D-Gal-(1->4)-6-O-sulfo-beta-D-GlcNAc-(1->3)-beta-D-Gal-(1->4)-beta-D-GlcNAc-(1->3)-beta-D-Gal-(1->4)-beta-D-GlcNAc-(1->2)-alpha-D-Man-(1->6)]-beta-D-Man-(1->4)-beta-D-GlcNAc-(1->4)-beta-D-GlcNAc}-L-asparaginyl-[protein] (MNXM1563521) = CMP-N-acetyl-beta-neuraminate (MNXM1103953) + an N(4)-{alpha-Neu5Ac-(2->6)-beta-D-Gal-(1->4)-beta-D-GlcNAc-(1->2)-alpha-D-Man-(1->3)-[beta-D-Gal-(1->4)-6-O-sulfo-beta-D-GlcNAc-(1->3)-beta-D-Gal-(1->4)-beta-D-GlcNAc-(1->3)-beta-D-Gal-(1->4)-beta-D-GlcNAc-(1->2)-alpha-D-Man-(1->6)]-beta-D-Man-(1->4)-beta-D-GlcNAc-(1->4)-beta-D-GlcNAc}-L-asparaginyl-[protein] (MNXM1563520)
Not balanced or not checked.
Compounds:
- CMP (MNXM1103302; chebi:60377), C9H12N3O8P, charge -2, SMILES NC1=NC(=O)N([C@@H]2O[C@H](COP(=O)([O-])[O-])[C@@H](O)[C@H]2O)C=C1
- an N(4)-{alpha-Neu5Ac-(2->6)-beta-D-Gal-(1->4)-beta-D-GlcNAc-(1->2)-alpha-D-Man-(1->3)-[alpha-Neu5Ac-(2->6)-beta-D-Gal-(1->4)-6-O-sulfo-beta-D-GlcNAc-(1->3)-beta-D-Gal-(1->4)-beta-D-GlcNAc-(1->3)-beta-D-Gal-(1->4)-beta-D-GlcNAc-(1->2)-alpha-D-Man-(1->6)]-beta-D-Man-(1->4)-beta-D-GlcNAc-(1->4)-beta-D-GlcNAc}-L-asparaginyl-[protein] (MNXM1563521; rheaG:20034)
- CMP-N-acetyl-beta-neuraminate (MNXM1103953; chebi:57812), C20H29N4O16P, charge -2, SMILES CC(=O)N[C@H]1[C@H]([C@H](O)[C@H](O)CO)O[C@](OP(=O)([O-])OC[C@H]2O[C@@H](N3C=CC(N)=NC3=O)[C@H](O)[C@@H]2O)(C(=O)[O-])C[C@@H]1O
- an N(4)-{alpha-Neu5Ac-(2->6)-beta-D-Gal-(1->4)-beta-D-GlcNAc-(1->2)-alpha-D-Man-(1->3)-[beta-D-Gal-(1->4)-6-O-sulfo-beta-D-GlcNAc-(1->3)-beta-D-Gal-(1->4)-beta-D-GlcNAc-(1->3)-beta-D-Gal-(1->4)-beta-D-GlcNAc-(1->2)-alpha-D-Man-(1->6)]-beta-D-Man-(1->4)-beta-D-GlcNAc-(1->4)-beta-D-GlcNAc}-L-asparaginyl-[protein] (MNXM1563520; rheaG:20033)

The same reaction in each source database:
- Rhea 82983: an N(4)-{alpha-Neu5Ac-(2->6)-beta-D-Gal-(1->4)-beta-D-GlcNAc-(1->2)-alpha-D-Man-(1->3)-[beta-D-Gal-(1->4)-6-O-sulfo-beta-D-GlcNAc-(1->3)-beta-D-Gal-(1->4)-beta-D-GlcNAc-(1->3)-beta-D-Gal-(1->4)-beta-D-GlcNAc-(1->2)-alpha-D-Man-(1->6)]-beta-D-Man-(1->4)-beta-D-GlcNAc-(1->4)-beta-D-GlcNAc}-L-asparaginyl-[protein] + CMP-N-acetyl-beta-neuraminate = an N(4)-{alpha-Neu5Ac-(2->6)-beta-D-Gal-(1->4)-beta-D-GlcNAc-(1->2)-alpha-D-Man-(1->3)-[alpha-Neu5Ac-(2->6)-beta-D-Gal-(1->4)-6-O-sulfo-beta-D-GlcNAc-(1->3)-beta-D-Gal-(1->4)-beta-D-GlcNAc-(1->3)-beta-D-Gal-(1->4)-beta-D-GlcNAc-(1->2)-alpha-D-Man-(1->6)]-beta-D-Man-(1->4)-beta-D-GlcNAc-(1->4)-beta-D-GlcNAc}-L-asparaginyl-[protein] + CMP + H(+)
